Curated chemical-gene interactions, Comparative Toxicogenomics Database
Organism: Homo sapiens

Effects on cell and tissue processes:
- the compound results in decreased cellular metabolic process, in K562 Cells (PMID 12094297)
- the compound results in decreased cellular metabolic process, in Urinary Bladder, Cell Line, Tumor (PMID 12094297)

Compound: laxiflorin I (MeSH C465089)
